Pathway figure: Proposed biosynthetic pathway of nuciferine and N-nornuciferine
Paper: Coregulation of Biosynthetic Genes and Transcription Factors for Aporphine-Type Alkaloid Production in Wounded Lotus Provides Insight into the Biosynthetic Pathway of Nuciferine. Thitirat Meelaph, et al. ACS Omega. 2018 Aug 31;3(8):8794-8802. PMC6644620, Figure 1

Caption: Proposed biosynthetic pathway of nuciferine and N-nornuciferine. Target genes and products examined in this study are highlighted in red. (A) Possible biosynthetic pathway of BIAs in lotus mapped with various related enzymes and reported BIA structures found in lotus. (B) Possible pathway to nuciferine and N-nornuciferine synthesis in lotus drawn following relative gene expression patterns from the mechanical wounding experiment where CYP80G2 showed the first response to wounding, followed by CNMT and 6OM.
